Organism: Homo sapiens

Regulation collected from pathway and interaction resources:
1. E2F4 (Transcription factor E2F4) regulates transcription of [this gene product] [HTRIdb; PMID 17531812]

Intercellular roles and location: cell surface, plasma membrane, receptor, transmembrane

Target: OR2A7
Identifier: Q96R45
Protein name: Olfactory receptor 2A7